Pathway: polypeptide chain elongation
Organism: Chlamydia caviae (strain ATCC VR-813 / DSM 19441 / 03DC25 / GPIC) (Chlamydophila caviae)

Class: Protein biosynthesis

Member: Elongation factor P 1, gene efp1 (CCA_00552), UniProt Q822X6
  Location: Cytoplasm
  Function: Involved in peptide bond synthesis. Stimulates efficient translation and peptide-bond synthesis on native or reconstituted 70S ribosomes in vitro. Probably functions indirectly by altering the affinity of the ribosome for aminoacyl-tRNA, thus increasing their reactivity as acceptors for peptidyl transferase (By similarity).
Member: Elongation factor P 2, gene efp2 (CCA_00873), UniProt Q821R5
  Location: Cytoplasm
  Function: Involved in peptide bond synthesis. Stimulates efficient translation and peptide-bond synthesis on native or reconstituted 70S ribosomes in vitro. Probably functions indirectly by altering the affinity of the ribosome for aminoacyl-tRNA, thus increasing their reactivity as acceptors for peptidyl transferase (By similarity).
